Reaction: Phosphatidylethanolamine(18:1(9Z)/16:0) + 1,2-dihexadecanoyl-sn-glycerol = Triacylglycerol (16:0/16:0/16:0) + 1-Oleoylglycerophosphoethanolamine (Delta 9)
Not balanced or not checked.
Compounds:
- Phosphatidylethanolamine(18:1(9Z)/16:0) (MNXM1093876; biggM:pe1819Z160)
- 1,2-dihexadecanoyl-sn-glycerol (MNXM3132; chebi:82929), C35H68O5, charge 0, SMILES CCCCCCCCCCCCCCCC(=O)OC[C@H](CO)OC(=O)CCCCCCCCCCCCCCC
- Triacylglycerol (16:0/16:0/16:0) (MNXM1094173; biggM:tag160160160)
- 1-Oleoylglycerophosphoethanolamine (Delta 9) (MNXM9584; biggM:peole_hs), C23H46NO7P, charge 0, SMILES CCCCCCCC/C=C/CCCCCCCC(=O)OCC(O)COP(=O)(O)OCCN

The same reaction in each source database:
- BiGG: 1-Acyl-sn-glycero-3-phosphoethanolamine (n-C18:1) + Triacylglycerol (16:0/16:0/16:0) = 1,2-Diacyl-sn-glycerol (dihexadecanoyl, n-C16:0) + Phosphatidylethanolamine(18:1(9Z)/16:0)

Names: Phospholipid: diacylglycerol acyltransferase (16:0/16:0/16:0)

Source identifiers: BiGG PLDAGAT_PALM_PALM_PALM_PE_13_c
MetaNetX MNXR162087
